# Mlycd (malonyl-CoA decarboxylase)

Organism: Mus musculus
Source: PhosphoSitePlus regulatory sites

Modified sites with a known effect (1):
- K471 acetylation: SISYLGSkNIKASEQ | function: enzymatic activity, induced | note: regulates lipogenesis and FAO | PMID 23746352

Protein type: Carbohydrate Metabolism - propanoate; EC 4.1.1.9; Lyase; Other Amino Acids Metabolism - beta-alanine
UniProt: Q99J39
